Pathway figure: The plasma proteins that regulate ionic gradients following neurotransmitter release or during the time course of an action potential spike
Paper: Physiological Phenotype and Vulnerability in Parkinson's Disease. D. James Surmeier, et al. Cold Spring Harb Perspect Med. 2012 Jul;2(7):a009290. PMC3385938, F1

Caption: Schematic representation of the plasma proteins that regulate ionic gradients following neurotransmitter release or during the time course of an action potential spike. Synaptic input and spiking dissipate ionic gradients maintained by pumps and exchangers creating a metabolic burden. Illustrated in the model are the classic influx and efflux of ions favored by their electrochemical gradients. Particularly, the electrochemical gradient for Ca2+ (∼ +128 mV under physiological conditions) favors a strong influx of Ca2+ ions through NMDA receptors (NR) following glutamate release or activation of Cav channels during pacemaking spiking activity. The tight regulation of intracellular Ca2+ is routed into the endoplasmic reticulum (ER) via sarco(endo)plasmic reticulum Ca2+-ATPase (SERCA) pumps. However, Ca2+ influx into the ER can trigger the process of Ca2+-induced Ca2+ release (CICR), displayed here as Ca2+ released through the IP3R/RyR pathway. Another venue of regulation of Ca2+ depends on whether the cell expresses Ca2+-binding proteins (CBP), which help buffer intracellular Ca2+. Whether CBP is present or not, Ca2+ can also be extruded out of the cell via plasma membrane Ca2+-ATPase (PMCA) or Na+/Ca2+ exchanger (NCX) proteins. SERCA, PMCA, NCX, and the Na/K ATPase all require ATP as the energy source to maintain these gradients, and this ATP consumption can have a strong impact on the bioenergetics of the cell to maintain normal levels of intracellular Ca2+.
